Regulon: FlpA regulon
Species: Lactobacillus delbrueckii subsp. bulgaricus ATCC BAA-365
Database: RegPrecise 3
Biological process: Heavy metal resistance
Effector: Oxygen
Regulator family: CRP
Regulator locus tag: LBUL_0159, LBUL_0430
Regulog: FlpA - Lactobacillaceae
Regulator type: Transcription factor
Regulation mode: activator (repressor)
Size: 2 genes in 1 operons
Method: comparative genomics reconstruction; positions are relative to the first gene's start codon

Regulated operons:
- cadA-copZ. Site: ATCTTGATAGAAATCAATTG at -77 (score 5.3). Genes: cadA (LBUL_0427): Lead, cadmium, zinc and mercury transporting ATPase (EC:3.6.3.-); copZ (LBUL_0428): Copper chaperone.
